Target: MZT1
Organism: Homo sapiens
Identifier: Q08AG7
Protein name: Mitotic-spindle organizing protein 1

Regulation collected from pathway and interaction resources:
- AR (Androgen receptor) regulates transcription of MZT1 [HTRIdb; PMID 20610535]
- Binding partners, no direction known: TUBG1 [HINT, IntAct; PMID 20360068, 26496610, 33961781, 35078983]

Intercellular roles and location: intracellular